Aryl hydrocarbon receptor response to main mediators PAH and TCDD
Organism: Homo sapiens. WikiPathways WP2586.
Classified as: regulatory pathway

The Aryl Hydrocarbon receptor (AhR) is ligand activated transcription factor that regulates wide spectrum of gene expression. The main mediator of AhR is 2,3,7,8-Tetrachlorodibenzo-p-dioxin (TCDD) or polycyclic aromatic hydrocarbons which are widespread environmental pollutant causing a variety of severe health effects, e.g. immunosuppression, carcinogenesis and hepatotoxicity. 

AhR is a member of basic helix-loop-helix-Per-Arnt-Sim (bHLH-PAS) superfamily of transcription factors. In the absence of ligand, the AhR can be found in the cytosol, bound to a dimer of the heat shock protein of 90 kDa (Hsp90) and the immunophilin-like protein, AIP (also known as XAP2 and ARA9). Upon ligand binding, the AHR translocates to the nucleus and binds with ARNT. The AHR/ARNT heterodimer binds to xenobiotic response elements and regulates a diverse set of genes.

Proteins on this pathway have targeted assays available via the CPTAC Assay Portal.

Steps of the pathway:
- TCDD binds AHR
- PAH binds AHR
- AIP leads to ESR1 (dashed line)
- AIP leads to RET (dashed line; PMID 19366855)
- AIP leads to EBNA-3 (dashed line; PMID 10777214)
- AIP leads to ZAC1 (PLAGL1) [nucleus] (dashed line)
- ESR1 inhibits NRIP1:NF1:NCOA7:NCOR2:EP300 complex
- ESR1 inhibits (ARNT {L}, AHR) (PMID 15837795)
- NRIP1:NF1:NCOA7:NCOR2:EP300 complex leads to (ARNT {L}, AHR)
- (ARNT {L}, AHR) -- CDKN1B [nucleus]
- (ARNT {L}, AHR) -- CDKN1A [nucleus]
- (ARNT {L}, AHR) -> CYP1B1 [nucleus] (transcription/translation) (dashed line)
- (ARNT {L}, AHR) -> CYP1A2 [nucleus] (transcription/translation) (dashed line)
- (ARNT {L}, AHR) -> CYP1A1 [nucleus] (transcription/translation) (dashed line)
- (ARNT {L}, AHR) -> XRE [nucleus] (transcription/translation) (dashed line)
- CDKN1B [nucleus] inhibits CDK2 [nucleus] (dashed line; PMID 9488039, 10074425)
- CDK2 [nucleus] leads to RB1 [nucleus] (dashed line)
- RB1 [nucleus] inhibits E2F1 [nucleus] (dashed line)
- E2F1 [nucleus] leads to [Cell cycle inhibition] [nucleus] (dashed line)
- CDKN1A [nucleus] inhibits CDK2 [nucleus] (dashed line; PMID 14597617)
- CYP1B1 [nucleus] leads to [Modulation of estrogen receptor signaling] [nucleus] (dashed line)
- CYP1B1 [nucleus] leads to [Estrogen metabolism] [nucleus] (dashed line)
- CYP1A2 [nucleus] -- CYP1B1 [nucleus]
- CYP1A2 [nucleus] leads to [Modulation of estrogen receptor signaling] [nucleus] (dashed line)
- CYP1A2 [nucleus] leads to [Estrogen metabolism] [nucleus] (dashed line)
- CYP1A1 [nucleus] leads to AHRR (dashed line)
- CYP1A1 [nucleus] -- CYP1A2 [nucleus]
- CYP1A1 [nucleus] leads to [Modulation of estrogen receptor signaling] [nucleus] (dashed line)
- CYP1A1 [nucleus] leads to [Estrogen metabolism] [nucleus] (dashed line)
- AHRR leads to (ARNT {L}, AHR)
- AHR leads to STAT1 (dashed line)
- [EGFR pathway] <-> (NRAS, HRAS, KRAS) (dashed line)
- [EGFR pathway] leads to TNF (dashed line)
- (NRAS, HRAS, KRAS) is converted to RAF1 {P}
- RAF1 {P} leads to MAP2K1 {P}
- MAP2K1 {P} leads to MAPK1
- MAPK1 -> PTGS2 [nucleus] (transcription/translation) (PMID 19203995)
- PTGS2 [nucleus] modifies [Cell survival] [nucleus]
- TNF leads to RELA:NFKB1:EP300:PSRC1 complex (dashed line)
- TNF is converted to RELA:NFKB1 complex
- TNF -> CYP1B1 [nucleus] (transcription/translation) (dashed line; PMID 18336843)
- RELA:NFKB1:EP300:PSRC1 complex leads to MYC [nucleus] (dashed line)
- RELA:NFKB1:EP300:PSRC1 complex inhibits CYP1A2 [nucleus] (PMID 7557864)
- RELA:NFKB1:EP300:PSRC1 complex inhibits CYP1A1 [nucleus] (PMID 11470802)
- RELA:NFKB1:EP300:PSRC1 complex leads to DRE region [nucleus] (dashed line; PMID 16940415)
- MYC [nucleus] leads to [Proliferation and tumorigenesis] [nucleus] (dashed line)
- DRE region [nucleus] leads to [FAS / FAS-L (Apoptosis)] [nucleus] (dashed line; PMID 16940415)
- NRIP1 -- (ARNT {L}, AHR)
- pRb (RB1) -- (ARNT {L}, AHR) (PMID 9712901)
- NCOA7 leads to (ARNT {L}, AHR)
- NEDD8 -- (ARNT {L}, AHR)
- TCDD -- (ARNT {L}, AHR)
- EP300:PSRC1 complex is converted to RELA:NFKB1 complex
- EP300:PSRC1 complex leads to (ARNT {L}, AHR)
- KLF6 [nucleus] leads to (ARNT {L}, AHR) (dashed line; PMID 23512538)
- AIP:AHR:P23 (AIP):2xHSP90AA1 complex leads to HSP90AA1:CDC37:SRC {P} complex (PMID 9380030, 8937476)
- AIP:AHR:P23 (AIP):2xHSP90AA1 complex -- ESR1
- AIP:AHR:P23 (AIP):2xHSP90AA1 complex leads to VEGFA (dashed line)
- AIP:AHR:P23 (AIP):2xHSP90AA1 complex leads to NFE2L2 RNA (PMID 20395535, 15790560)
- AIP:AHR:P23 (AIP):2xHSP90AA1 complex leads to (ARNT {L}, AHR) (dashed line)
- AIP:AHR:P23 (AIP):2xHSP90AA1 complex -> CCL1 [nucleus] (transcription/translation) (dashed line)
- HSP90AA1:CDC37:SRC {P} complex leads to EGFR {P} (PMID 17934341, 6095293, 10075741)
- EGFR {P} leads to NRAS
- VEGFA leads to [Angiogenesis] (dashed line)
- NFE2L2 RNA leads to (ARNT {L}, AHR) (PMID 17709388)
- NFE2L2 RNA leads to NQO1:HPGDS:GCLC complex (dashed line)
- NFE2L2 RNA inhibits CYP1A1:CD36:LPL:NFE2L2:FGF21 complex (dashed line)
- NFE2L2 RNA leads to [Detoxification and metabolism of xenobiotics] [nucleus] (dashed line)
- NQO1:HPGDS:GCLC complex inhibits [Oxidative stress] [nucleus]
- [Detoxification and metabolism of xenobiotics] [nucleus] leads to [Cell survival] [nucleus] (dashed line)

Also drawn, without a connecting line: TCDD; PAH; Calcium channel

Gene products (47): KLF6, VEGFA, CCL1, NQO1, CDKN1B, HSP90AA1, ESR1, ARNT, AIP, CYP1A1, EGFR, EP300, RB1, EBNA-3, PLAGL1, RET, NFE2L2, AHR, MYC, TNF, CDC37, SRC, RAF1, MAP2K1, MAPK1, PTGS2, PSRC1, RELA, NFKB1, NCOA7, NRIP1, CD36, LPL, FGF21, HPGDS, GCLC, NF1, NCOR2, CYP1A2, CYP1B1, CDKN1A, CDK2, E2F1, AHRR, NRAS, HRAS, KRAS

Small molecules: TCDD (CHEBI:28119), PAH (CHEBI:33848)

Linked pathways: Proliferation and tumorigenesis; EGFR pathway; Angiogenesis; Oxidative stress; Estrogen metabolism; Cell cycle inhibition; Detoxification and metabolism of xenobiotics; Cell survival; FAS / FAS-L (Apoptosis); Modulation of estrogen receptor signaling
Diagram labels: Activation; Protein; Nucleus
Notes on components:
- CCL1: PMID: 16679317 PAHs induce expression of the chemokine CCL1 in an AhR- and calcium-dependent manner.
- ESR1: Estrogen Receptor
- XRE: xenobiotic responsive element
- NCOA7: Official Symbol= NCOA7
- LPL: lipoprotein lipase
Literature for components:
- KLF6: PMID 23512538
- VEGFA: PMID 19617630
- CCL1: PMID 16679317
- CDKN1B: PMID 10398686
- ESR1: PMID 10620335, 19574409
- ARNT {L}: PMID 22903824, 8396713, 9704006
- TCDD: PMID 19474220, 12727795, 956169
- Calcium channel: PMID 18089838
- CYP1A1: PMID 1844873
- EGFR {P}: PMID 9504046, 6095293, 3266253
- PAH: PMID 11097088, 12223212
- pRb (RB1): PMID 11259609, 9712901
- EBNA-3: PMID 10777214
- ZAC1 (PLAGL1): PMID 22659247
- RET: PMID 19366855
- P23 (AIP): PMID 15322122, 10224120
- AHR: PMID 22903824
- HSP90AA1: PMID 21856752, 19158084
- HSP90AA1: PMID 2843537
- MYC: PMID 11114727
- TNF: PMID 17934341
- SRC {P}: PMID 9380030
- PTGS2: PMID 19203995
- EP300: PMID 19255421
- LPL: PMID 18827440
- NCOA7: PMID 10395741
- CYP1A2: PMID 8120057
- CYP1B1: PMID 11502724, 8910454
- HSP90AA1: PMID 15322122
References:
- Xu S et al. (2010) Aryl hydrocarbon receptor and NF-E2-related factor 2 are key regulators of human MRP4 expression. Am J Physiol Gastrointest Liver Physiol. PMID 20395535
- Soshilov A et al. (2011) Ligand displaces heat shock protein 90 from overlapping binding sites within the aryl hydrocarbon receptor ligand-binding domain. J Biol Chem. PMID 21856752
- Lo R et al. (2012) High-resolution genome-wide mapping of AHR and ARNT binding sites by ChIP-Seq. Toxicol Sci. PMID 22903824
- Riese DJ 2nd et al. (1998) Specificity within the EGF family/ErbB receptor family signaling network. Bioessays. PMID 9504046
- Quattrochi LC et al. (1994) The human CYP1A2 gene and induction by 3-methylcholanthrene. A region of DNA that supports AH-receptor binding and promoter-specific induction. J Biol Chem. PMID 8120057
- Gottifredi V et al. (2004) Decreased p21 levels are required for efficient restart of DNA synthesis after S phase block. J Biol Chem. PMID 14597617
- Kashuba E et al. (2000) Epstein-Barr virus encoded nuclear protein EBNA-3 binds XAP-2, a protein associated with Hepatitis B virus X antigen. Oncogene. PMID 10777214
- Muntanأ©-Relat J et al. (1995) Differential effects of cytokines on the inducible expression of CYP1A1, CYP1A2, and CYP3A4 in human hepatocytes in primary culture. Hepatology. PMID 7557864
- Wilson SR et al. (2013) The tumor suppressor Kruppel-like factor 6 is a novel aryl hydrocarbon receptor DNA binding partner. J Pharmacol Exp Ther. PMID 23512538
- Kolluri SK et al. (1999) p27(Kip1) induction and inhibition of proliferation by the intracellular Ah receptor in developing thymus and hepatoma cells. Genes Dev. PMID 10398686
- Chahal HS et al. (2012) Somatostatin analogs modulate AIP in somatotroph adenomas: the role of the ZAC1 pathway. J Clin Endocrinol Metab. PMID 22659247
- Kazlauskas A et al. (1999) Evidence that the co-chaperone p23 regulates ligand responsiveness of the dioxin (Aryl hydrocarbon) receptor. J Biol Chem. PMID 10224120
- Poland A et al. (1976) Stereospecific, high affinity binding of 2,3,7,8-tetrachlorodibenzo-p-dioxin by hepatic cytosol. Evidence that the binding species is receptor for induction of aryl hydrocarbon hydroxylase. J Biol Chem. PMID 956169
- Ke S et al. (2001) Mechanism of suppression of cytochrome P-450 1A1 expression by tumor necrosis factor-alpha and lipopolysaccharide. J Biol Chem. PMID 11470802
- Klinge CM et al. (2000) The aryl hydrocarbon receptor interacts with estrogen receptor alpha and orphan receptors COUP-TFI and ERRalpha1. Arch Biochem Biophys. PMID 10620335
- Madhukar BV et al. (1988) 2,3,7,8-Tetrachlorodibenzo-p-dioxin causes an increase in protein kinases associated with epidermal growth factor receptor in the hepatic plasma membrane. J Biochem Toxicol. PMID 3266253
- Umannovأ، L et al. (2008) Tumor necrosis factor-alpha potentiates genotoxic effects of benzo[a]pyrene in rat liver epithelial cells through upregulation of cytochrome P450 1B1 expression. Mutat Res. PMID 18336843
- Mayati A et al. (2012) Induction of intracellular calcium concentration by environmental benzo(a)pyrene involves a خ²2-adrenergic receptor/adenylyl cyclase/Epac-1/inositol 1,4,5-trisphosphate pathway in endothelial cells. J Biol Chem. PMID 22167199
- Perdew GH (1988) Association of the Ah receptor with the 90-kDa heat shock protein. J Biol Chem. PMID 2843537
- Biscardi JS et al. (1999) c-Src-mediated phosphorylation of the epidermal growth factor receptor on Tyr845 and Tyr1101 is associated with modulation of receptor function. J Biol Chem. PMID 10075741
- Kim DW et al. (2000) The RelA NF-kappaB subunit and the aryl hydrocarbon receptor (AhR) cooperate to transactivate the c-myc promoter in mammary cells. Oncogene. PMID 11114727
- Park S et al. (2007) Rapid activation of c-Src kinase by dioxin is mediated by the Cdc37-HSP90 complex as part of Ah receptor signaling in MCF10A cells. Biochemistry. PMID 17223712
- Kimura A et al. (2008) Aryl hydrocarbon receptor regulates Stat1 activation and participates in the development of Th17 cells. Proc Natl Acad Sci U S A. PMID 18607004
- Trombino AF et al. (2000) Expression of the aryl hydrocarbon receptor/transcription factor (AhR) and AhR-regulated CYP1 gene transcripts in a rat model of mammary tumorigenesis. Breast Cancer Res Treat. PMID 11097088
- Yeager RL et al. (2009) Introducing the "TCDD-inducible AhR-Nrf2 gene battery". Toxicol Sci. PMID 19474220
- Ge NL et al. (1998) A direct interaction between the aryl hydrocarbon receptor and retinoblastoma protein. Linking dioxin signaling to the cell cycle. J Biol Chem. PMID 9712901
- Elferink CJ et al. (2001) Maximal aryl hydrocarbon receptor activity depends on an interaction with the retinoblastoma protein. Mol Pharmacol. PMID 11259609
- Billiard SM et al. (2002) Binding of polycyclic aromatic hydrocarbons (PAHs) to teleost aryl hydrocarbon receptors (AHRs). Comp Biochem Physiol B Biochem Mol Biol. PMID 12223212
- Enan E et al. (1996) Identification of c-Src as the integral component of the cytosolic Ah receptor complex, transducing the signal of 2,3,7,8-tetrachlorodibenzo-p-dioxin (TCDD) through the protein phosphorylation pathway. Biochem Pharmacol. PMID 8937476
- Takahata S et al. (1998) Transcriptionally active heterodimer formation of an Arnt-like PAS protein, Arnt3, with HIF-1a, HLF, and clock. Biochem Biophys Res Commun. PMID 9704006
- Landi MT et al. (2003) TCDD-mediated alterations in the AhR-dependent pathway in Seveso, Italy, 20 years after the accident. Carcinogenesis. PMID 12727795
- Minami K et al. (2008) Regulation of insulin-like growth factor binding protein-1 and lipoprotein lipase by the aryl hydrocarbon receptor. J Toxicol Sci. PMID 18827440
- Kekatpure VD et al. (2009) HDAC6 modulates Hsp90 chaperone activity and regulates activation of aryl hydrocarbon receptor signaling. J Biol Chem. PMID 19158084
- Chang KY et al. (2009) Epidermal growth factor-activated aryl hydrocarbon receptor nuclear translocator/HIF-1{beta} signal pathway up-regulates cyclooxygenase-2 gene expression associated with squamous cell carcinoma. J Biol Chem. PMID 19203995
- Kwon TK et al. (1998) Identification of cdk2 binding sites on the p27Kip1 cyclin-dependent kinase inhibitor. Oncogene. PMID 9488039
- Sutter CH et al. (2009) EGF receptor signaling blocks aryl hydrocarbon receptor-mediated transcription and cell differentiation in human epidermal keratinocytes. Proc Natl Acad Sci U S A. PMID 19255421
- Probst MR et al. (1993) Role of the aryl hydrocarbon receptor nuclear translocator protein in aryl hydrocarbon (dioxin) receptor action. Mol Pharmacol. PMID 8396713
- Tang YM et al. (1996) Isolation and characterization of the human cytochrome P450 CYP1B1 gene. J Biol Chem. PMID 8910454
- Lu H et al. (2011) Nrf2 protects against 2,3,7,8-tetrachlorodibenzo-p-dioxin (TCDD)-induced oxidative injury and steatohepatitis. Toxicol Appl Pharmacol. PMID 21846477
- N'Diaye M et al. (2006) Aryl hydrocarbon receptor- and calcium-dependent induction of the chemokine CCL1 by the environmental contaminant benzo[a]pyrene. J Biol Chem. PMID 16679317
- Vargiolu M et al. (2009) The tyrosine kinase receptor RET interacts in vivo with aryl hydrocarbon receptor-interacting protein to alter survivin availability. J Clin Endocrinol Metab. PMID 19366855
- Coats S et al. (1999) A new pathway for mitogen-dependent cdk2 regulation uncovered in p27(Kip1)-deficient cells. Curr Biol. PMID 10074425
- Nguyen TA et al. (1999) Interactions of nuclear receptor coactivator/corepressor proteins with the aryl hydrocarbon receptor complex. Arch Biochem Biophys. PMID 10395741
- Hollingshead BD et al. (2004) The aryl hydrocarbon (Ah) receptor transcriptional regulator hepatitis B virus X-associated protein 2 antagonizes p23 binding to Ah receptor-Hsp90 complexes and is dispensable for receptor function. J Biol Chem. PMID 15322122
- Miao W et al. (2005) Transcriptional regulation of NF-E2 p45-related factor (NRF2) expression by the aryl hydrocarbon receptor-xenobiotic response element signaling pathway: direct cross-talk between phase I and II drug-metabolizing enzymes. J Biol Chem. PMID 15790560
- Roman AC et al. (2009) Dioxin receptor deficiency impairs angiogenesis by a mechanism involving VEGF-A depletion in the endothelium and transforming growth factor-beta overexpression in the stroma. J Biol Chem. PMID 19617630
- Ahmed S et al. (2009) Dioxin increases the interaction between aryl hydrocarbon receptor and estrogen receptor alpha at human promoters. Toxicol Sci. PMID 19574409
- Shimada T et al. (2001) Metabolic activation of polycyclic aromatic hydrocarbons and other procarcinogens by cytochromes P450 1A1 and P450 1B1 allelic variants and other human cytochromes P450 in Salmonella typhimurium NM2009. Drug Metab Dispos. PMID 11502724
- Shin S et al. (2007) NRF2 modulates aryl hydrocarbon receptor signaling: influence on adipogenesis. Mol Cell Biol. PMID 17709388
- Singh NP et al. (2007) Role of dioxin response element and nuclear factor-kappaB motifs in 2,3,7,8-tetrachlorodibenzo-p-dioxin-mediated regulation of Fas and Fas ligand expression. Mol Pharmacol. PMID 16940415
- Beischlag TV et al. (2005) ER alpha-AHR-ARNT protein-protein interactions mediate estradiol-dependent transrepression of dioxin-inducible gene transcription. J Biol Chem. PMID 15837795
- Nebert DW et al. (1991) Human AH locus polymorphism and cancer: inducibility of CYP1A1 and other genes by combustion products and dioxin. Pharmacogenetics. PMID 1844873
- Bell DR et al. (2000) Binding of aryl hydrocarbon receptor (AhR) to AhR-interacting protein. The role of hsp90. J Biol Chem. PMID 10961990
- Cheon H et al. (2007) Signaling pathway for 2,3,7,8-tetrachlorodibenzo-p-dioxin-induced TNF-alpha production in differentiated THP-1 human macrophages. Exp Mol Med. PMID 17934341
- Madhukar BV et al. (1984) Effects of in vivo-administered 2,3,7,8-tetrachlorodibenzo-p-dioxin on receptor binding of epidermal growth factor in the hepatic plasma membrane of rat, guinea pig, mouse, and hamster. Proc Natl Acad Sci U S A. PMID 6095293
- Blankenship A et al. (1997) 2,3,7,8-Tetrachlorodibenzo-p-dioxin-induced activation of a protein tyrosine kinase, pp60src, in murine hepatic cytosol using a cell-free system. Mol Pharmacol. PMID 9380030
- Monteiro P et al. (2008) Dioxin-mediated up-regulation of aryl hydrocarbon receptor target genes is dependent on the calcium/calmodulin/CaMKIalpha pathway. Mol Pharmacol. PMID 18089838